Neural crest cell migration, reduced leads to Collagen production, reduced
Key event relationship 1803, AOP-Wiki
Upstream event: Neural crest cell migration, reduced
Downstream event: Collagen production, reduced

Part of:
- Histone deacetylase inhibition leads to impeded craniofacial development (AOP 274)

Description:
Post-migratory NCCs form the progenitor population from which collagen-secreting chondrocytes develop. NCCs are progenitors of several different tissues and cell types, and their precise fate is regulated in a complex manner with influences from surrounding epithelial tissues (Bhatt et al., 2013). The migration and condensation of NCCs at their proper location is a prerequisite to their differentiation and collagen production.

Biological plausibility:
The ultimate fate of the multipotent NCCs is only settled after migration and is controlled in a complex interplay of intrinsic and external signal cues. The overall migration patterns are well established and are conserved across vertebrates (Kulesa et al., 2004). Though the regulation is complex and there are gaps in our understanding, factors governing the overall NCC migration patterns and chondrogenic differentiation are fairly well understood (Bhatt et al., 2013; Hall, 2014). The defining trait of differentiated chondrocytes is the expression of collagen 2a, controlled by the transcription factor Sox9 (Ng et al., 1997; Mori-Akiyama et al., 2003). Sox9 is again controlled in a tissue-dependent manner through the actions of Hox genes and fibroblast growth factors (Trainor and Krumlauf, 2001) in order to define the structural features of the face.

Empirical evidence:
In palatal development it has been shown that suppressed cranial NCC migration and subsequent reductions in NCC populations fail to recover at the post-migratory stage and that this suppressed NCC phenotype correlates with later cartilaginous defects (DeLaurier et al., 2012).

Uncertainties and inconsistencies:
Critical numbers of NCC migrating to their destination has been shown to be an important factor in the development of other NCC derived tissues and cell systems (Barlow et al., 2008), but, to the best of our knowledge, this has not been shown directly in facial cartilage development.

References:
Bhatt, S., Diaz, R., Trainor, P. a, Wu, D.K., Kelley, M.W., Tam, P.L., et al. (2013), Cold Spring Harb Perspect Biol 5: 1–20.
DeLaurier, A., Nakamura, Y., Braasch, I., Khanna, V., Kato, H., Wakitani, S., et al. (2012), BMC Dev Biol 12: 16.
Hall, B.K. (2014), Am J Med Genet Part A 164: 884–891.
Kulesa, P., Ellies, D.L., and Trainor, P.A. (2004), Dev Dyn 229: 14–29.
Mori-Akiyama, Y., Akiyama, H., Rowitch, D.H., and Crombrugghe, B. de (2003), Proc Natl Acad Sci 100: 9360–9365
Ng, L.-J., Wheatley, S., Muscat, G.E.., Conway-Campbell, J., Bowles, J., Wright, E., et al. (1997), Dev Biol 183: 108–121
Trainor, P.A., and Krumlauf, R. (2001), Curr Opin Cell Biol 13: 698–705.